Pathway figure: Contribution of Wnt Signaling to Vascular Complications in Type 2 Diabetes Mellitus
Paper: The Contribution of Wnt Signaling to Vascular Complications in Type 2 Diabetes Mellitus. Raquel Sanabria-de la Torre, et al. Int J Mol Sci. 2022 Jul;23(13):6995. PMC9266892, F1
Automatic matches of the figure's words to Homo sapiens gene names (unchecked): APC, GSK3B, RHOA

Caption: Canonical and noncanonical (Wingless-Int) Wnt signaling pathways. These pathways are activated when a Wnt ligand binds to the Frizzled (Fzd) receptor. The active canonical pathway is mediated by β-catenin, which translocates to the nucleus and acts as a coactivator of the transcription factor T-cell factor/lymphoid enhancer factor family (TCF/LEF), leading to upregulation of Wnt target genes. The two main noncanonical pathways are the Wnt/calcium and planar cell polarity (PCP) pathways. In the Wnt/calcium pathway, Wnt binding to Fzd activates Disheveled (Dvl), which stimulates calcium release from the endoplasmic reticulum, activating protein kinase C (PKC) and calmodulin-dependent kinase II (CamKII) and, in turn, the transcription factor nuclear factor of activated T cells (NFAT). The Wnt/PCP pathway is mediated by the Ras homolog family member A (RhoA) and Ras guanosine triphosphatases (GTPases) that lead to the activation of the RhoA/Rho-associated kinase (ROCK) or N-terminal kinase (JNK) axis. Created with BioRender.com.
